Regulon: dtxR regulon
Species: Corynebacterium glutamicum ATCC 13032
Database: Abasy Atlas
Regulator gene: cg2103

Activated targets (6):
- sdhC (cg0445), succinate dehydrogenase Cd: strong evidence
- cg3327, starvation-induced DNA protecting protein: strong evidence
- cg0448, hypothetical protein: strong evidence
- cg0446, succinate dehydrogenase flavoprotein subunit: strong evidence
- cg0447, succinate dehydrogenase/fumarate reductase iron-sulfur subunit: strong evidence
- ftn (cg2782), ferritin: strong evidence

Repressed targets (58):
- glyR (cg0527), ArsR family transcriptional regulator: strong evidence
- cg1642, siderophore-interacting protein: strong evidence
- cg0955, hypothetical protein: strong evidence
- hrrA (cg3247), two component response regulator: strong evidence
- htaC (cg0471), hypothetical protein: strong evidence
- htaB (cg0470), hypothetical protein: strong evidence
- cg0160, hypothetical protein: strong evidence
- hmuV (cg0469), cobalamin/Fe3+-siderophores transport system, ATPase component: strong evidence
- htaD (cg3156), hypothetical protein: strong evidence
- cg3404: strong evidence
- cg1931, hypothetical protein: strong evidence
- cg1930: strong evidence
- cg2962, hypothetical protein: weak evidence
- ripA (cg1120), AraC family transcriptional regulator: strong evidence
- cg0748, cobalamin/Fe3+-siderophores transport systems, component: strong evidence
- cg0767, hypothetical protein: strong evidence
- cg0159: strong evidence
- cg0769: strong evidence
- cg0405, cobalamin/Fe3+-siderophores transport system, component: strong evidence
- cg0921, siderophore-interacting protein: strong evidence
- cg3117: strong evidence
- cg3116, phosphoadenosine-phosphosulfate reductase: strong evidence
- cg1405, siderophore-interacting protein: strong evidence
- cg0591: strong evidence
- cg0922, ABC-type cobalamin/Fe3+-siderophores transport system, component: strong evidence
- cg1997, type II restriction endonuclease: strong evidence
- cg1996, modification methylase: strong evidence
- cg0927: strong evidence
- cg0926, ABC-type cobalamin/Fe3+-siderophores transport system, permease component: strong evidence
- cg0468: strong evidence
- cg2311, SAM-dependent methyltransferase: strong evidence
- cg0466: strong evidence
- cg0467, cobalamin/Fe3+-siderophores transport system, component: strong evidence
- cg0928, ABC-type cobalamin/Fe3+-siderophores transport system, ATPase component: strong evidence
- cg2796, MmgE/PrpD family protein: strong evidence
- cg1998, restriction endonuclease CGLIIR protein: strong evidence
- cg3394, hypothetical protein: strong evidence
- cysN (cg3114), Sulfate adenyltransferase subunit 1: strong evidence
- cysI (cg3118), sulfite reductase (hemoprotein): strong evidence
- cysJ (cg3119), sulfite reductase (flavoprotein): strong evidence
- cysD (cg3115), sulfate adenylyltransferase subunit 2: strong evidence
- cg0924, ABC-type cobalamin/Fe3+-siderophores transport sys: strong evidence
- cysY (cg3113), hypothetical protein: strong evidence
- cysZ (cg3112), permease: strong evidence
- cg0589, ABC transporter ATPase: strong evidence
- cg0770: strong evidence
- cg0465, hypothetical protein: strong evidence
- cg1418, ABC-type cobalamin/Fe3+-siderophores transport system component: strong evidence
- cg2234: strong evidence
- cg3083: strong evidence
- cg2797, hypothetical protein: strong evidence
- cg3085, alkanal monooxygenase subunit alpha: strong evidence
- cg3082: strong evidence
- irp1 (cg0771), DTXR/IRON regulated lipoprotein precursor, secrete: strong evidence
- cg0768, ABC-type cobalamin/Fe3+-siderophores transport system, ATPase component: strong evidence
- cg3084, K+ transport flavoprotein: strong evidence
- cg0590: strong evidence
- hmuO (cg2445), hypothetical protein: strong evidence
